One subsystem of Kim2021 - Development of a Genome-Scale Metabolic Model and Phenome Analysis of the Probiotic Escherichia coli Strain Nissle 1917 (BioModels BIOMD0000001062), a genome-scale metabolic model of Escherichia coli: 63 reactions and 53 genes.
The model assigns no subsystems; reactions are grouped by the KEGG pathway of their KEGG reaction, so a group may be only a fragment of its pathway.

1. Dihydroorotase, EC 3.5.2.3
   (S)-Dihydroorotate + H2O ⇌ N-Carbamoyl-L-aspartate + H+  (cytosol)
   Genes: pyrC

2. Orotidine-5'-phosphate decarboxylase, EC 4.1.1.23
   Orotidine 5'-phosphate + H+ → CO2 + UMP  (cytosol)
   Genes: pyrF

3. 5'-nucleotidase (UMP), EC 3.1.3.5
   H2O + UMP → Phosphate + Uridine  (cytosol)
   Genes: umpG or yjjG or umpH

4. Pyrimidine-nucleoside phosphorylase (uracil), EC 2.4.2.3, 2.4.2.2
   Phosphate + Uridine ⇌ Alpha-D-Ribose 1-phosphate + Uracil  (cytosol)
   Genes: ECOLIN_RS02375 or udp

5. Deoxyuridine phosphorylase, EC 2.4.2.3, 2.4.2.1, 2.4.2.4, 2.4.2.2
   Deoxyuridine + Phosphate ⇌ 2-Deoxy-D-ribose 1-phosphate + Uracil  (cytosol)
   Genes: deoA

6. Thymidine phosphorylase, EC 2.4.2.4, 2.4.2.2
   Thymidine + Phosphate ⇌ Thymine + 2-Deoxy-D-ribose 1-phosphate  (cytosol)
   Genes: deoA

7. Uracil phosphoribosyltransferase, EC 2.4.2.9
   5-Phospho-alpha-D-ribose 1-diphosphate + Uracil → Diphosphate + UMP  (cytosol)
   Genes: upp

8. UMP kinase, EC 2.7.4.4, 2.7.4.22, 2.7.4.14
   ATP + UMP ⇌ ADP + UDP  (cytosol)
   Genes: cmk or pyrH

9. Dihydrouracil dehydrogenase (NAD), EC 1.3.1.1
   5,6-dihydrouracil + NAD+ ⇌ H+ + NADH + Uracil  (cytosol)
   Genes: preA and preT

10. Uridine kinase  ATPUridine, EC 2.7.1.48, 2.7.1.213
   ATP + Uridine → ADP + H+ + UMP  (cytosol)
   Genes: udk

11. Uridine kinase (GTP:Uridine), EC 2.7.1.48
   GTP + Uridine → GDP + H+ + UMP  (cytosol)
   Genes: udk

12. Uridine hydrolase, EC 3.2.2.3
   H2O + Uridine → D-Ribose + Uracil  (cytosol)
   Genes: rihB or rihA or rihC

13. Nucleoside diphosphatase  UDP, EC 3.6.1.6, 3.6.1.5, 3.1.3.2, 3.6.1.9
   UDP + H2O → H+ + Phosphate + UMP  (cytosol)
   Genes: yibQ

14. Orotate phosphoribosyltransferase, EC 2.4.2.10
   Orotidine 5'-phosphate + Diphosphate ⇌ Orotate + 5-Phospho-alpha-D-ribose 1-diphosphate  (cytosol)
   Genes: pyrE

15. 5'-nucleotidase (CMP), EC 3.1.3.5, 3.1.3.91
   CMP + H2O → Cytidine + Phosphate  (cytosol)
   Genes: umpG or umpH

16. Cytidine kinase (GTP), EC 2.7.1.48, 2.7.1.213
   Cytidine + GTP → CMP + GDP + H+  (cytosol)
   Genes: udk

17. ATP:cytidine 5'-phosphotransferase, EC 2.7.1.48, 2.7.1.213
   ATP + Cytidine → ADP + CMP + H+  (cytosol)
   Genes: udk

18. Cytidine deaminase, EC 3.5.4.5
   Cytidine + H2O + H+ → Ammonium + Uridine  (cytosol)
   Genes: cdd

19. Cytidine hydrolase, EC 3.2.2.3, 3.2.2.8
   Cytidine + H2O → Cytosine + D-Ribose  (cytosol)
   Genes: rihB or rihA or rihC

20. Cytosine deaminase, EC 3.5.4.1
   Cytosine + H2O + H+ → Ammonium + Uracil  (cytosol)
   Genes: codA

21. Nucleoside-diphosphate kinase (ATP:UDP), EC 2.7.4.6
   ATP + UDP ⇌ ADP + UTP  (cytosol)
   Genes: adk or ndk

22. CTP synthase (glutamine), EC 6.3.4.2
   ATP + L-Glutamine + H2O + UTP → ADP + CTP + L-Glutamate + 2 H+ + Phosphate  (cytosol)
   Genes: pyrG

23. Nucleoside-diphosphate kinase (ATP:CDP), EC 2.7.4.6
   ATP + CDP ⇌ ADP + CTP  (cytosol)
   Genes: ndk or adk

24. Nucleoside triphosphate pyrophosphorylase (ctp), EC 3.6.1.8, 3.6.1.9, 3.6.1.65
   CTP + H2O → CMP + H+ + Diphosphate  (cytosol)
   Genes: nudG or mazG

25. Nucleoside-triphosphatase (CTP), EC 3.6.1.5, 3.6.1.15
   CTP + H2O → CDP + H+ + Phosphate  (cytosol)
   Genes: rsgA

26. CDP phosphohydrolase, EC 3.6.1.6, 3.6.1.5
   CDP + H2O → CMP + H+ + Phosphate  (cytosol)
   Genes: yibQ

27. Ribonucleoside-diphosphate reductase (CDP), EC 1.17.4.1
   CDP + Reduced thioredoxin → DCDP + H2O + Oxidized thioredoxin  (cytosol)
   Genes: (trxA and nrdA and nrdB) or (trxC and nrdA and nrdB)

28. Nucleoside-diphosphate kinase (ATP:dCDP), EC 2.7.4.6
   ATP + DCDP ⇌ DCTP + ADP  (cytosol)
   Genes: adk or ndk

29. Nucleoside triphosphate pyrophosphorylase (dctp), EC 3.6.1.9, 3.6.1.12, 3.6.1.65
   DCTP + H2O → DCMP + H+ + Diphosphate  (cytosol)
   Genes: nudI or mazG or nudG

30. Cytidylate kinase (dCMP), EC 2.7.4.13, 2.7.4.14, 2.7.4.25
   ATP + DCMP ⇌ ADP + DCDP  (cytosol)
   Genes: cmk

31. 5'-nucleotidase (dCMP), EC 3.1.3.5, 3.1.3.89
   DCMP + H2O → Deoxycytidine + Phosphate  (cytosol)
   Genes: umpG or yfbR or yfdR

32. Deoxycytidine deaminase, EC 3.5.4.5
   Deoxycytidine + H2O + H+ → Deoxyuridine + Ammonium  (cytosol)
   Genes: cdd

33. Deoxyuridine kinase (ATP:Deoxyuridine), EC 2.7.1.145, 2.7.1.21
   ATP + Deoxyuridine → ADP + DUMP + H+  (cytosol)
   Genes: tdk

34. Thymidylate synthase, EC 2.1.1.45
   DUMP + 5,10-Methylenetetrahydrofolate → 7,8-Dihydrofolate + DTMP  (cytosol)
   Genes: thyA

35. 5'-nucleotidase (dTMP), EC 3.1.3.35, 3.1.3.89, 3.1.3.5
   DTMP + H2O → Phosphate + Thymidine  (cytosol)
   Genes: umpG or yjjG or yfbR or yfdR

36. Thymidine kinase (ATP:thymidine), EC 2.7.1.145, 2.7.1.21
   ATP + Thymidine → ADP + DTMP + H+  (cytosol)
   Genes: tdk

37. DTMP kinase, EC 2.7.4.13, 2.7.4.12, 2.7.4.9
   ATP + DTMP ⇌ ADP + DTDP  (cytosol)
   Genes: tmk

38. Nucleoside-diphosphate kinase (ATP:dTDP), EC 2.7.4.6
   DTDP + ATP ⇌ ADP + DTTP  (cytosol)
   Genes: adk or ndk

39. 5'-nucleotidase (dUMP), EC 3.1.3.5, 3.1.3.89
   DUMP + H2O → Deoxyuridine + Phosphate  (cytosol)
   Genes: umpG or yjjG or yfbR or yfdR

40. Uridylate kinase (dUMP), EC 2.7.4.13, 2.7.4.4, 2.7.4.9
   ATP + DUMP ⇌ ADP + DUDP  (cytosol)
   Genes: pyrH

41. Nucleoside-diphosphate kinase (ATP:dUDP), EC 2.7.4.6
   DUDP + ATP ⇌ DUTP + ADP  (cytosol)
   Genes: adk or ndk

42. DUTP diphosphatase, EC 3.6.1.-, 3.6.1.23, 3.6.1.9
   DUTP + H2O → DUMP + H+ + Diphosphate  (cytosol)
   Genes: dut or nudI

43. DCTP deaminase, EC 3.5.4.13
   DCTP + H2O + H+ → DUTP + Ammonium  (cytosol)
   Genes: dcd

44. Thioredoxin reductase (NADPH), EC 1.8.1.9, 1.6.4.5
   H+ + NADPH + Oxidized thioredoxin → NADP+ + Reduced thioredoxin  (cytosol)
   Genes: (trxB and trxA) or (trxC and trxB)

45. Ribonucleoside-diphosphate reductase (UDP), EC 1.17.4.1
   Reduced thioredoxin + UDP → DUDP + H2O + Oxidized thioredoxin  (cytosol)
   Genes: (trxA and nrdA and nrdB) or (nrdA and nrdB and trxC)

46. Cytidylate kinase (CMP), EC 2.7.4.25, 2.7.4.14
   ATP + CMP ⇌ ADP + CDP  (cytosol)
   Genes: cmk

47. Nucleoside triphosphate pyrophosphorylase (utp), EC 3.6.1.8, 3.6.1.9
   H2O + UTP → H+ + Diphosphate + UMP  (cytosol)
   Genes: mazG or yhdE

48. Carbamoyl-phosphate synthase (glutamine-hydrolysing), EC 6.3.5.5
   2 ATP + L-Glutamine + H2O + Bicarbonate → 2 ADP + Carbamoyl phosphate + L-Glutamate + 2 H+ + Phosphate  (cytosol)
   Genes: carA and carB

49. Aspartate carbamoyltransferase, EC 2.1.3.2
   Carbamoyl phosphate + L-Aspartate → N-Carbamoyl-L-aspartate + H+ + Phosphate  (cytosol)
   Genes: (pyrI and pyrB) or pyrB

50. 2',3'-cyclic-nucleotide phosphodiesterase (UMP) (periplasm), EC 3.1.4.16
   2',3'-Cyclic UMP + H2O → 3 UMP + H+  (periplasm)
   Genes: cpdB

51. 3'-nucleotidase (UMP) (periplasm), EC 3.1.3.6
   3 UMP + H2O → Phosphate + Uridine  (periplasm)
   Genes: cpdB or phoA

52. 2',3'-cyclic-nucleotide phosphodiesterase (CMP) (periplasm), EC 3.1.4.16
   2',3'-Cyclic CMP + H2O → 3 CMP + H+  (periplasm)
   Genes: cpdB

53. 3'-nucleotidase (CMP) (periplasm), EC 3.1.3.6
   3 CMP + H2O → Cytidine + Phosphate  (periplasm)
   Genes: cpdB or phoA or phoA

54. 5'-nucleotidase (dUMP), EC 3.1.3.5, 3.1.3.89
   DUMP + H2O → Deoxyuridine + Phosphate  (periplasm)
   Genes: ushA or aphA

55. 5'-nucleotidase (dCMP), EC 3.1.3.5, 3.1.3.89
   DCMP + H2O → Deoxycytidine + Phosphate  (periplasm)
   Genes: ushA or aphA

56. 5'-nucleotidase (CMP), EC 3.1.3.5, 3.1.3.91
   CMP + H2O → Cytidine + Phosphate  (periplasm)
   Genes: ushA or aphA or phoA

57. 5'-nucleotidase (dTMP), EC 3.1.3.35, 3.1.3.89, 3.1.3.5
   DTMP + H2O → Phosphate + Thymidine  (periplasm)
   Genes: aphA or ushA

58. UDPglucose pyrophosphohydrolase, EC 3.6.1.8, 3.6.1.45, 3.6.1.9
   H2O + UDPglucose → D-Glucose 1-phosphate + 2 H+ + UMP  (periplasm)
   Genes: ushA

59. 5'-nucleotidase (UMP), EC 3.1.3.5
   H2O + UMP → Phosphate + Uridine  (periplasm)
   Genes: aphA or ushA or phoA

60. Fumarate dependent DHORD, EC 1.3.98.1
   (S)-Dihydroorotate + Fumarate → Orotate + Succinate  (cytosol)

61. 3-aminoacrylate hydrolase, EC 3.5.1.-
   3-Aminoacrylate + H2O + H+ → Malonate semialdehyde + Ammonium  (cytosol)
   Genes: rutD

62. Malonic semialdehyde reductase, EC 1.1.1.298, 1.1.1.-
   H+ + Malonate semialdehyde + NADPH → 3-Hydroxypropanoate + NADP+  (cytosol)
   Genes: rutE or ydfG

63. Peroxyureidoacrylate hydrolase, EC 3.5.1.110
   Ureidoacrylate peracid + H2O → Peroxyaminoacrylate + Carbamate + H+  (cytosol)
   Genes: rutB

Genes: udk, adk, ndk, pyrC, pyrF, ECOLIN_RS02375, udp, deoA, yibQ, pyrE, trxA, nrdA, nrdB, trxC, thyA, tdk, umpG, yjjG, umpH, yfbR, yfdR, cmk, pyrH, upp, pyrG, pyrI, pyrB, tmk, trxB, nudI, mazG, nudG, yhdE, cdd, dcd, codA, rihB, rihA, rihC, carA, carB, cpdB, ushA, aphA, phoA, dut, rsgA, preA, preT, rutD, rutE, ydfG, rutB

Subsystem: Pyrimidine metabolism